HrcA regulon
Bacillus subtilis 168, DBTBS 4.1

the promoters of class I heat-inducible genes are sigA-dependent and have an inverted repeat, called the CIRCE (controlling IR of chaperone expression) element, which is highly conserved among eubacteria; heat-shock and general stress responses are reviewed in Hecker, M. et al., 1996

Regulator gene: transcriptional regulator of heat-shock genes
Factor type: Unique (CIRCE)
Consensus sequence: TTAGCACTC---------GAGTGCTAA
Positions: relative to the transcription start

Repressed targets (3):
Operon groESL
  - groES, chaperonin small subunit: SigA promoter, site TTAGCACTCTTTAGTGCTGAGTGCTAA at +5:+31, Hecker M, et al. (1996): HB GS; Voelker U, et al. (1994): 2D PAGE, HB
  - groEL, chaperonin large subunit
Operon lepA-hemN-hrcA-grpE-dnaKJ-yqeTUV
  - hrcA, transcriptional regulator of heat-shock genes: SigA promoter, site TTAGCACTCGCTTATTGAGAGTGCTAA at +5:+31, Zuber U, et al. (1994): SDM HB; Voelker U, et al. (1994): 2D PAGE, HB
